Reaction: Protein N-phosphohistidine + D-Mannitol <-> D-Mannitol 1-phosphate + Protein histidine (SABIO-RK)
Pathways: Fructose and mannose metabolism; Metabolic pathways
KEGG Reaction: R02704

Escherichia coli: protein-Npi-phosphohistidine---D-mannitol phosphotransferase (EC 2.7.1.197), mtlA (P00550). Source: Functional reconstitution of the purified phosphoenolpyruvate-dependent mannitol-specific transport system of Escherichia coli in phospholipid vesicles: coupling between transport and phosphorylation (PMID 2123863).
  - D-Mannitol + Protein N-phosphohistidine => D-Mannitol 1-phosphate + Protein histidine; activated by Phosphoenolpyruvate; rate law Michaelis-Menten; pH 7.5, 30 °C; concentration(D-Mannitol) 2e-06 to 0.00036 M, Km(D-Mannitol) 0 to 1e-05 M, Vmax 3.5e-08 mol s^-1 g^-1, concentration(Phosphoenolpyruvate) 0.01 M, concentration(Protein N-phosphohistidine) 0.0001 M
  - D-Mannitol + Protein N-phosphohistidine => D-Mannitol 1-phosphate + Protein histidine; activated by Phosphoenolpyruvate; rate law Michaelis-Menten; pH 7.5, 30 °C; concentration(D-Mannitol) 1e-06 to 0.001 M, Vmax 3.617e-07 mol s^-1 g^-1, concentration(Protein N-phosphohistidine) 0.0001 M, concentration(Phosphoenolpyruvate) 0.01 M, Km(D-Mannitol) 6.6e-05 M